Pathway figure: CIRMI—a new term for a concept worthy of further exploration: a narrative review
Paper: CIRMI—a new term for a concept worthy of further exploration: a narrative review. Gladness Dakalo Nethathe, et al. Ann Transl Med. 2022 Jun;10(11):646. PMC9263790, F4

Caption: Proposed schematic representation of the hypothalamic-pituitary axis and key mechanisms in hyperreninemic hypoaldosteronism. Renin-angiotensin-aldosterone system activation occurs through the classical pathway of aldosterone secretion. Additional corticotrophin independent pathways include effects of cytokines and vasopressin, which trigger corticotrophin release, independent of hypothalamic control. Critical illness triggers release of corticotrophin-releasing hormone from the hypothalamus. Corticotrophin-releasing hormone stimulates the anterior pituitary to release adrenocorticotropic hormone, which stimulates the release of cortisol and to a lesser extent, aldosterone from the adrenal cortex. In a subset of critically ill patients, the loss of regulatory negative feedback mechanisms results in the dissociation of renin and aldosterone (hyperreninemic hypoaldosteronism) which is characterized by hyperreninemia in the face of inappropriately low aldosterone and is associated with a higher mortality. HPA, hypothalamic-pituitary-adrenal; ACTH, adrenocorticotropic hormone; CRH, corticotropin-releasing hormone; RAAS, renin-angiotensin-aldosterone system; CIRCI, critical illness-related corticosteroid insufficiency; CIRMI, critical illnessrelated mineralocorticoid insufficiency.
